EC 2.5.1.36: trihydroxypterocarpan dimethylallyltransferase (BRENDA)
Synonyms: (6aS,11aS)-3,9,6a-trihydroxypterocarpan [(2)-glycinol] 4-dimethylallyltransferase, dimethylallyl-diphosphate:(6aS,11aS)-3,6a,9-trihydroxypterocarpan dimethylallyltransferase, dimethylallylpyrophosphate:3,6a,9-trihydroxypterocarpan dimethylallyltransferase, dimethylallylpyrophosphate:trihydroxypterocarpan dimethylallyl transferase, dimethylallytransferase, trihydroxypterocarpan, G4DT, glyceollin synthase, glycinol 4-dimethylallyltransferase, pterocarpan 4-dimethylallyltransferase
KEGG pathways: Biosynthesis of secondary metabolites; Isoflavonoid biosynthesis
MetaCyc pathways: glyceollin biosynthesis

Protein:
- elicitor-treated; Glycine max [Leube 1983, Zaehringer 1981, Zaehringer 1979]
- A0A1L7NRS0, G2DT (I1NJA2); Glycine max [Yoneyama 2016]
- G4DT (B9A1Q4); Glycine max [Akashi 2009, Sasaki 2011]

Natural substrates and products:
- 2 dimethylallyl diphosphate + 2 (6aS,11aS)-3,6a,9-trihydroxypterocarpan -> 2 diphosphate + (6aS,11aS)-2-dimethylallyl-3,6a,9-trihydroxypterocarpan + (6aS,11aS)-4-dimethylallyl-3,6a,9-trihydroxypterocarpan (enzyme is involved in synthesis of 2-dimethylallyl-trihydroxypterocarpan and 4-dimethylallyl-trihydroxypterocarpan, putative precursor of the glyceollins); Glycine max [Leube 1983]
- 2 dimethylallyl diphosphate + 2 (6aS,11aS)-3,6a,9-trihydroxypterocarpan -> 2 diphosphate + (6aS,11aS)-2-dimethylallyl-3,6a,9-trihydroxypterocarpan + (6aS,11aS)-4-dimethylallyl-3,6a,9-trihydroxypterocarpan (introduction of the dimethylallyl substituent into trihydroxypterocarpan increases fungitoxicity against Cladosporium cucumerinum); Glycine max [Zaehringer 1981]
- 2 dimethylallyl diphosphate + 2 (6aS,11aS)-3,6a,9-trihydroxypterocarpan -> 2 diphosphate + (6aS,11aS)-2-dimethylallyl-3,6a,9-trihydroxypterocarpan + (6aS,11aS)-4-dimethylallyl-3,6a,9-trihydroxypterocarpan (involved in biosynthesis of glyceollins); Glycine max [Zaehringer 1979]

Substrates and products:
- glycinol 4-dimethylallyltransferase G4DT is specific for pterocarpan substrates; Glycine max [Sasaki 2011]
- no substrate: genistein and daidzein; Glycine max [Akashi 2009]
- 2 dimethylallyl diphosphate + 2 (6aS,11aS)-3,6a,9-trihydroxypterocarpan -> 2 diphosphate + (6aS,11aS)-2-dimethylallyl-3,6a,9-trihydroxypterocarpan + (6aS,11aS)-4-dimethylallyl-3,6a,9-trihydroxypterocarpan; Glycine max [Leube 1983, Zaehringer 1981, Zaehringer 1979, Akashi 2009]
- dimethylallyl diphosphate + (-)-glycinol -> diphosphate + 2-dimethylallylglycinol; Glycine max [Yoneyama 2016]
- dimethylallyl diphosphate + (-)-glycinol -> diphosphate + 4-dimethylallylglycinol; Glycine max [Yoneyama 2016]
- dimethylallyl diphosphate + (-)-maackiain -> diphosphate + ? (poor substrate); Glycine max [Akashi 2009]
- dimethylallyl diphosphate + (6aS,11aS)-3,6a,9-trihydroxypterocarpan -> diphosphate + (6aS,11aS)-2-dimethylallyl-3,6a,9-trihydroxypterocarpan + (6aS,11aS)-4-dimethylallyl-3,6a,9-trihydroxypterocarpan; Glycine max [Akashi 2009]
- dimethylallyl diphosphate + genistein -> diphosphate + ?; Glycine max [Sasaki 2011]

Metals and ions:
- Co2+ (50% activity); Glycine max [Akashi 2009]
- Mg2+ (100% activity); Glycine max [Akashi 2009]
- Mg2+ (requirement for divalent cations, with Mg2+ being more effective than Mn2+); Glycine max [Akashi 2009]
- Mn2+ (68% activity); Glycine max [Akashi 2009]
- Mn2+ (requirement for divalent cations, with Mg2+ being more effective than Mn2+); Glycine max [Akashi 2009]

KM:
- 0.068 mM for (6aS,11aS)-3,6a,9-trihydroxypterocarpan (30°C); Glycine max [Akashi 2009]
- 0.15 mM for dimethylallyl diphosphate (30°C); Glycine max [Akashi 2009]
- 150 mM for dimethylallyl diphosphate (using recombinant yeast microsomes); Glycine max [Akashi 2009]
- 180 mM for dimethylallyl diphosphate (using microsomes of cultured soybean cells); Glycine max [Akashi 2009]
- 45 mM for (6aS,11aS)-3,6a,9-trihydroxypterocarpan (using microsomes of cultured soybean cells); Glycine max [Akashi 2009]
- 68 mM for (6aS,11aS)-3,6a,9-trihydroxypterocarpan (using recombinant yeast microsomes); Glycine max [Akashi 2009]

Function:
- evolution ((-)-glycinol 4-dimethylallyltransferase (G4DT) and (-)-glycinol 2-dimethylallyltransferase (G2DT) are paralogs derived from whole genome duplications of the soybean genome); Glycine max [Yoneyama 2016]
- metabolism ((-)-glycinol 4-dimethylallyltransferase (G4DT) is involved in glyceollin I biosynthesis); Glycine max [Yoneyama 2016]
- metabolism (changes in G2DT gene expression are correlated with the induction of glyceollins II, III, IV and V in elicitor-treated soybean cells and leaves, suggesting its involvement in glyceollin biosynthesis); Glycine max [Yoneyama 2016]
- metabolism (the prenyltransferase is the key enzyme in the biosynthesis of prenylated flavonoids by catalyzing a rate-limiting step, i.e. the coupling process of two major metabolic pathways, the isoprenoid pathway and shikimate/polyketide pathway); Glycine max [Sasaki 2011]

Expression:
- up-regulated (expression is strongly up-regulated in 5 to 24 h after elicitation of phytoalexin biosynthesis in cell culture); Glycine max [Akashi 2009]
- up-regulated (expression of the G4DT gene is strongly up-regulated in 5 to 24 h after elicitation of phytoalexin biosynthesis in cultured soybean cells); Glycine max [Akashi 2009]

Localisation:
- membrane (bound); Glycine max [Sasaki 2011]
- particle-bound; Glycine max [Zaehringer 1979]
- plastid (protein sequence is led by a plastid targeting signal sequence); Glycine max [Akashi 2009]
- plastid (sequence contains a plastid targeting signal); Glycine max [Akashi 2009]

Source tissue:
- cell culture; Glycine max [Leube 1983, Zaehringer 1981]
- cotyledon; Glycine max [Leube 1983, Zaehringer 1981, Zaehringer 1979]
- hypocotyl; Glycine max [Leube 1983]
- seedling; Glycine max [Akashi 2009]

Post-translational modification:
- proteolytic modification (sequence contains a plastid targeting signal); Glycine max [Akashi 2009]

Temperature optimum:
- 30 °C (assay); Glycine max [Akashi 2009]

Cloning:
- expressed using recombinant yeast microsomes; Glycine max [Akashi 2009]
- expression in yeast; Glycine max [Yoneyama 2016]
- gene GmG4DT, sequence comparison and phylogenetic tree; Glycine max [Sasaki 2011]

Names used:
- (-)-glycinol 2-dimethylallyltransferase; Glycine max [Yoneyama 2016]
- (-)-glycinol 4-dimethylallyltransferase; Glycine max [Yoneyama 2016]
- (6aS,11aS)-3,9,6a-trihydroxypterocarpan [(2)-glycinol] 4-dimethylallyltransferase; Glycine max [Akashi 2009]
- G2DT; Glycine max [Yoneyama 2016]
- G4DT; Glycine max [Akashi 2009, Sasaki 2011, Yoneyama 2016]
- glycinol 4-dimethylallyltransferase; Glycine max [Sasaki 2011]
- pterocarpan 2-dimethylallyltransferase; Glycine max [Yoneyama 2016]
- pterocarpan 4-dimethylallyltransferase; Glycine max [Akashi 2009, Yoneyama 2016]

References:
[Leube 1983] Leube, J.; Grisebach, H. Further studies on induction of enzymes of phytoalexin synthesis in soybean and cultured soybean cells (1983), Z. Naturforsch. C, 38, 730-735.
[Zaehringer 1981] Zaehringer, U.; Schaller, E.; Grisebach, H. Induction of phytoalexin synthesis in soybean. Structure and reactions of naturally occuring and enzymatically prepared prenylated pterocarpans from elicitor-treated cotyledons and cell cultures of soybean (1981), Z. Naturforsch. C, 36, 234-241.
[Zaehringer 1979] Zaehringer, U.; Ebel, J.; Mulheirn, L.J.; Lyne, R.L.; Grisebach, H. Induction of phytoalexin synthesis in soybean. Dimethylallylpyrophosphate:trihydroxypterocarpan dimethylallyl transferase from elicitor-induced cotyledons (1979), FEBS Lett., 101, 90-92.
[Akashi 2009] Akashi, T.; Sasaki, K.; Aoki, T.; Ayabe, S.; Yazaki, K. Molecular cloning and characterization of a cDNA for pterocarpan 4-dimethylallyltransferase catalyzing the key prenylation step in the biosynthesis of glyceollin, a soybean phytoalexin (2009), Plant Physiol., 149, 683-693.
[Sasaki 2011] Sasaki, K.; Tsurumaru, Y.; Yamamoto, H.; Yazaki, K. Molecular characterization of a membrane-bound prenyltransferase specific for isoflavone from Sophora flavescens (2011), J. Biol. Chem., 286, 24125-24134.
[Yoneyama 2016] Yoneyama, K.; Akashi, T.; Aoki, T. Molecular characterization of soybean pterocarpan 2-dimethylallyltransferase in glyceollin biosynthesis local gene and whole-genome duplications of prenyltransferase genes led to the structural diversity of soybean prenylated isoflavonoids (2016), Plant Cell Physiol., 57, 2497-2509 .